RHEA:32883: artemisinic aldehyde Delta(11(13)) reductase

Enzyme classification: EC 1.3.1.92, artemisinic aldehyde Delta(11(13)) reductase
Equation: (11R)-dihydroartemisinic aldehyde + NADP(+) = (+)-artemisinic aldehyde + NADPH + H(+)
Participants:
- (11R)-dihydroartemisinic aldehyde: CHEBI:64691; formula C15H24O, charge 0; SMILES CC1=C[C@H]2[C@@H](CC1)[C@H](C)CC[C@H]2[C@@H](C)C=O
- NADP(+) [NADP(3−)]: CHEBI:58349; formula C21H25N7O17P3, charge -3; SMILES NC(=O)c1ccc[n+]([C@@H]2O[C@H](COP(=O)([O-])OP(=O)([O-])OC[C@H]3O[C@@H](n4cnc5c(N)ncnc54)[C@H](OP(=O)([O-])[O-])[C@@H]3O)[C@@H](O)[C@H]2O)c1
- (+)-artemisinic aldehyde [artemisinic aldehyde]: CHEBI:64688; formula C15H22O, charge 0; SMILES C=C(C=O)[C@@H]1CC[C@@H](C)[C@@H]2CCC(C)=C[C@@H]21
- NADPH [NADPH(4−)]: CHEBI:57783; formula C21H26N7O17P3, charge -4; SMILES NC(=O)C1=CN([C@@H]2O[C@H](COP(=O)([O-])OP(=O)([O-])OC[C@H]3O[C@@H](n4cnc5c(N)ncnc54)[C@H](OP(=O)([O-])[O-])[C@@H]3O)[C@@H](O)[C@H]2O)C=CC1
- H(+) [hydron]: CHEBI:15378; formula H, charge 1; SMILES [H+]
Reaction SMILES (left to right): [H][C@]12C=C(C)CC[C@@]1([H])[C@H](C)CC[C@@]2([H])[C@@H](C)C=O.NC(=O)C1=CC=C[N+]([C@@H]2O[C@H](COP(=O)([O-])OP(=O)([O-])OC[C@H]3O[C@@H](N4C=NC5=C4N=CN=C5N)[C@H](OP(=O)([O-])[O-])[C@@H]3O)[C@@H](O)[C@H]2O)=C1>>[H][C@@]12CCC(C)=C[C@]1([H])[C@H](C(=C)C=O)CC[C@H]2C.NC(=O)C1=CN([C@@H]2O[C@H](COP(=O)([O-])OP(=O)([O-])OC[C@H]3O[C@@H](N4C=NC5=C4N=CN=C5N)[C@H](OP(=O)([O-])[O-])[C@@H]3O)[C@@H](O)[C@H]2O)C=CC1.[H+]
Status: approved, chemically balanced.
Cross-references: MetaCyc RXN-8053; KEGG R10075

Enzymes curated in Swiss-Prot (1 proteins, 1 organisms):
- Artemisia annua (Sweet wormwood): DBR2, Artemisinic aldehyde Delta(11(13)) reductase (C5H429; physiological direction right-to-left; experimental; PMID:18495659)

Literature: PMID:15678372, PMID:18495659
